MNXR174715: monosaccharide-transporting ATPase

Reaction: H(+) (MNXM1) [side 1] + ADP (MNXM40333) [side 1] + alpha-D-arabinopyranose (MNXM40988) [side 1] + phosphate (MNXM9) [side 1] = ATP (MNXM3) [side 1] + alpha-D-arabinopyranose (MNXM40988) [side 2] + H2O (WATER) [side 1]
Mass and charge balanced. Transport between compartments.
EC numbers: 3.6.3.17 (Transferred entry: 7.5.2.8)

The same reaction in each source database:
- ModelSEED rxn18393 (monosaccharide-transporting ATPase; 3.6.3.17-RXN.ce.metaexp.CPD-12047_CPD-12047; ATP phosphohydrolase (monosaccharide-importing)): H2O [inside] + ATP [inside] + alpha-D-arabinopyranose [outside] = ADP [inside] + Phosphate [inside] + H+ [inside] + alpha-D-arabinopyranose [inside]
